Possible Homo sapiens genes, matched automatically to the figure's text: ICAM1, CXCR2, MT-CO1, VCAM1, VWF
Possible Mus musculus genes, matched automatically to the figure's text: Cxcr2, Fpr2, Vwf

Caption: Targeting neutrophil- and platelet-dependent thromboinflammation in stroke. Schematic depiction of potential therapeutic targets to mitigate thromboinflammation in stroke. (A) Anti-neutrophil adhesion agents include P-selectin and intracellular adhesion molecule-1 (ICAM-1) therapies, CD18, and CXCR2 blockade. (B) Aspirin (ASA) and P2Y12 inhibition (clopidogrel and ticagrelor) inhibit the platelet activation and aggregation by antagonizing the platelet P2Y12 receptor. Lipoxin, an endogenous pro-resolving molecule, engages via Formyl peptide receptor-2/lipoxin-A4 (Fpr2/ALX) pathway and modifies neutrophil–platelet aggregate response resulting in anti-inflammatory and pro-resolving response in stroke. (C) Targeting von-Willebrand factor (vWF)–GPIbα interaction attenuates vWF-mediated platelet adhesion. (D) Targeting reactive oxygen species production by nicotinamide adenine dinucleotide phosphate (NADPH) oxidase (NOX) blockade or remote ischemic conditioning and hypothermia may attenuate oxidative stress and inflammation, reduce edema, and help to maintain the function and integrity of the blood–brain barrier (BBB) and augment neurovascular protection in stroke. (E) Bryostatin and vascular cell adhesion molecule (VCAM-1) blockade can inhibit neutrophil transendothelial migration. (F) Annexin A1 (AnxA1) and related biomimetic peptides such as Annexin A1Ac2-26 engage via AnxA1-Fpr2-ALX by reducing neutrophil activation and the release of pro-thrombotic mediators, regulating neutrophil H3cit+ (Citrullinated histone H3) production, and lastly enabling of neutrophil and platelet phagocytosis.
Paper: Neutrophils and Platelets: Immune Soldiers Fighting Together in Stroke Pathophysiology. Junaid Ansari, et al. Biomedicines. 2021 Dec;9(12):1945. PMC8698717, F3
Pathway figure: Neutrophils and Platelets: Immune Soldiers Fighting Together in Stroke Pathophysiology
